Automatic matches of the figure's words to Homo sapiens gene names (unchecked): MPDZ, NFATC4, IGF1R, MAPKAPK3, ATF2

Caption: Some perifosine-specific genes are connected by common pathways leading to MAPK signalling pathway and apoptosis. Signal transduction pathways: ASP Akt signalling pathway; PSS, phosphatidylinositol signalling system; WSP: Wnt signalling pathway; VSP vascular endothelial growth factor signalling pathway; MSP, MAPK signalling pathway. Cell communication pathways: TJ, tight junction; AJ, adherens junction; FA, focal adhesion. Immune systems: TSP, T-cell receptor signalling pathway; BSP, B-cell receptor signalling pathway. The relationships among pathways were retrieved from the KEGG database (Release 45.0, January 1, 2008).
Paper: Genome-wide identification of genetic determinants for the cytotoxicity of perifosine. Wei Zhang, et al. Hum Genomics. 2008;3(1):53-70. PMC3525180, F3
Pathway figure: Some perifosine-specific genes are connected by common pathways leading to MAPK signalling pathway and apoptosis
